Organism: Homo sapiens
Source: CellChatDB complex, pathway

Members (6):
LRRC4, LRRC4B, LRRC4C, NTNG1, NTNG2, PTPRF

Category: NGL